# Myositis, Infectious
Organism: Homo sapiens
Source: DisGeNet, disease

Members (5):
- IGHG1, IGHG2, IGKC, IL1RN, TARS1